Curated chemical-gene interactions, Comparative Toxicogenomics Database
Organism: Homo sapiens

The compound results in increased activity of protein:
- CYP1A2 (PMID 11124226)

The compound results in decreased activity of protein:
- DHODH (PMID 10658902)

Interactions in context:
- the compound inhibits the reaction [GSTP1 protein results in increased metabolism of 1-chloro-2,4-dinitrobenzene-glutathione conjugate] (PMID 23769903)

Effects on cell and tissue processes:
- the compound results in increased ATP metabolic process, in Kidney, Epithelial Cells, Cell Line, Tumor (PMID 30004155)
- [the compound results in increased ATP metabolic process] which results in decreased abundance of Adenosine Triphosphate, in Kidney, Epithelial Cells, Cell Line, Tumor (PMID 30004155)
- the compound results in increased cell death, in Blood, Cell Line, Tumor (PMID 27099147)
- the compound promotes the reaction [[TVB-3664 co-treated with trametinib] results in decreased cell population proliferation], in Melanocytes, Cell Line, Tumor (PMID 37072838)
- the compound results in increased cellular response to interferon-alpha, in Kidney, Epithelial Cells, Cell Line, Tumor (PMID 30004155)
- the compound results in decreased mitochondrial electron transport, succinate to ubiquinone, in Kidney, Epithelial Cells, Cell Line, Tumor (PMID 30004155)
- the compound results in decreased mitochondrial electron transport, ubiquinol to cytochrome c, in Kidney, Epithelial Cells, Cell Line, Tumor (PMID 30004155)
- Acetylcysteine inhibits the reaction [the compound results in increased negative regulation of cell population proliferation], in Kidney, Epithelial Cells, Cell Line, Tumor (PMID 30004155)
- the compound results in increased negative regulation of cell population proliferation, in Kidney, Epithelial Cells, Cell Line, Tumor (PMID 30004155)
- the compound results in increased negative regulation of mitochondrial electron transport, NADH to ubiquinone, in Kidney, Epithelial Cells, Cell Line, Tumor (PMID 30004155)
- Acetylcysteine inhibits the reaction [the compound results in increased positive regulation of apoptotic process], in Kidney, Epithelial Cells, Cell Line, Tumor (PMID 30004155)
- the compound results in increased positive regulation of apoptotic process, in Kidney, Epithelial Cells, Cell Line, Tumor (PMID 30004155)
- the compound results in increased positive regulation of glycolytic process, in Kidney, Epithelial Cells, Cell Line, Tumor (PMID 30004155)
- the compound results in increased positive regulation of reactive oxygen species biosynthetic process, in Kidney, Epithelial Cells, Cell Line, Tumor (PMID 30004155)
- the compound results in increased response to 5-fluorouracil, in Kidney, Epithelial Cells, Cell Line, Tumor (PMID 30004155)

Compound: Atovaquone (MeSH D053626)
